Ortholog: Alphavirus capsid protein
KEGG ortholog K25929
Symbol: C
EC: 3.4.21.90

## Pathways
Virion - Flavivirus and Alphavirus (map03264)

## Functional classification
KEGG Orthology (KO) > Brite Hierarchies > Protein families: metabolism > Peptidases and inhibitors
KEGG Orthology (KO) > Brite Hierarchies > Viral protein families > Viral proteins
Enzymes > 3. Hydrolases > 3.4  Acting on peptide bonds (peptidases) > 3.4.21  Serine endopeptidases > 3.4.21.90  togavirin
Peptidases and inhibitors > Serine peptidases > Family S3: togavirin family
Viral proteins > +ssRNA viruses > Alphavirus

## References
Strauss EG et al. Complete nucleotide sequence of the genomic RNA of Sindbis virus. Virology 133:92-110 (1984) PMID:6322438
Choi HK et al. Structure of Sindbis virus core protein reveals a chymotrypsin-like serine proteinase and the organization of the virion. Nature 354:37-43 (1991) PMID:1944569
